Role of carnosine in muscle contraction
Homo sapiens pathway, WikiPathways WP4486
Classified as: histidine degradation pathway; muscle cell

Carnosine is known to be an antioxidant, a metal chelator, a Ca(2+) and enzyme regulator. It also functions as an inhibitor of protein glycosylation and protein-protein cross-linking.
Carnosine has also been linked to overcoming muscle fatigue, and can only be transported into a working muscle cell. This pathway shows the main metabolites of carnosine and their relationship  with each other.

How the pathway is wired:
- Histidine => histamine (decarboxylation)
- Histidine => Homocarnosine (synthesized in gray matter of mammalian brain)
- histamine => Carcinine
- Homocarnosine => Homoanserine (Methylation)
- gamma-aminobutyric acid => Homocarnosine (synthesized in gray matter of mammalian brain)
- beta-alanine => Carcinine
- beta-alanine + Histidine => Carnosine (catalysed by carnosine synthetase)
- Carnosine -> Carnosine (Transport into muscle cells (which only happens in working muscle).; PMID 2206021)
- Carnosine => Ophidine (catalysed by carnosinase; Methylation)
- Carnosine => beta-alanine + Histidine (catalysed by Carnosinase)
- Carnosine => Anserine (catalysed by carnosinase; Methylation; PMID 5678152)
- Carnosine => Acetylcarnosine (catalysed by carnosinase; Acetylation)
- Anserine => AcetylAnserine (Acetylation)

Compounds: Carnosine, beta-alanine, Carcinine, histamine, Histidine, Ophidine, Anserine, AcetylAnserine, Acetylcarnosine, Homocarnosine, Homoanserine, gamma-aminobutyric acid

Diagram labels: (Working) Muscle Cell
Notes on components:
- Carnosinase: "present in many tissues (kidney, liver, plasma) with the exceptions of skeletal musculature"
- carnosinase: Specific enzyme for carnosine breakdown (not specified in literature for which reaction).
- carnosinase: "This enzyme is present in considerable quantity in many tissues (with the exception of skeletal musculature) and is especially abundant in the kidney, liver and blood plasma "
- beta-alanine: "Indispensable component of coenzyme A"
- beta-alanine: "Product of pyrimidine base degradation"
- beta-alanine: "Factor which stimulates collagen synthesis in tissues"
- Ophidine: aka beta-alanyl-3-N-methylhistidine
- AcetylAnserine: Found in Myocardial tissue
- Acetylcarnosine: Found in Myocardial tissue
Literature for components:
- Carnosinase: PMID 16327029, 11281261
- carnosinase: PMID 3891936, 3407773
- beta-alanine: PMID 3067017
References:
- Begum G et al. (2005) Physiological role of carnosine in contracting muscle. Int J Sport Nutr Exerc Metab. PMID 16327029
- Boldyrev AA et al. (1990) The histidine-containing dipeptides, carnosine and anserine: distribution, properties and biological significance. Adv Enzyme Regul. PMID 2206021
- Pegova A et al. (2000) Hydrolysis of carnosine and related compounds by mammalian carnosinases. Comp Biochem Physiol B Biochem Mol Biol. PMID 11281261
- JF Lenney (1985) Carnosinase and homocarnosinosis J. Oslo City Hospitals, 35, pp. 27-40. PMID 3891936
- Ferraris RP et al. (1988) Dietary regulation of intestinal transport of the dipeptide carnosine. Am J Physiol. PMID 3407773
- Nagai K et al. (1988) Realization of spontaneous healing function by carnosine. Methods Find Exp Clin Pharmacol. PMID 3067017
- J.J. O'Dowd et al. (1988) Detection, characterization and quantification of carnosine and other histidyl derivatives in cardiac and skeletal muscle https://doi.org/10.1016/0304-4165(88)90015-3. DOI 10.1016/0304-4165(88)90015-3
- Dobrynina OV et al. (1968) [Intensity of biosynthesis of anserine and carnosine by intact and denervated muscles in chickens]. Biokhimiia. PMID 5678152